A pathway in Homo sapiens.

How the pathway is wired:
- KE1392: Increase, Oxidative Stress is linked to [Oxidative damage response]
- KE1392: Increase, Oxidative Stress is linked to [Oxidative stress response]
- KE1392: Increase, Oxidative Stress is linked to [Molecular pathway for oxidative stress]
- KE1392: Increase, Oxidative Stress -> KE352: N/A, Neurodegeneration
- KE1392: Increase, Oxidative Stress -> KE618: Decreased, Neuronal network function in adult brain
- KE352: N/A, Neurodegeneration is linked to [Involvement of δ-secretase in neurodegenerative diseases]
- KE352: N/A, Neurodegeneration -> KE1841: Encephalitis
- KE352: N/A, Neurodegeneration -> KE388: Overactivation, NMDARs
- KE352: N/A, Neurodegeneration -> KE1348: Increase, seizure
- KE352: N/A, Neurodegeneration -> KE637: impaired, Learning and memory
- KE1841: Encephalitis is linked to [Neuroinflammation]
- KE388: Overactivation, NMDARs -> KE12: Acetylcholinesterase (AchE) Inhibition
- KE388: Overactivation, NMDARs is linked to [GABA and glutamate signalling in epileptogenesis]
- KE388: Overactivation, NMDARs -> KE618: Decreased, Neuronal network function in adult brain
- KE388: Overactivation, NMDARs -> KE188: Neuroinflammation
- KE12: Acetylcholinesterase (AchE) Inhibition is linked to [Biogenic amine synthesis]
- KE12: Acetylcholinesterase (AchE) Inhibition -> KE1944: Synaptic dysfunction
- KE12: Acetylcholinesterase (AchE) Inhibition -> KE2195: Increase, CNS Neural cell death
- KE1944: Synaptic dysfunction is linked to [Synaptic vesicle pathway]
- KE1944: Synaptic dysfunction -> KE1582: Impaired axonial transport
- KE1944: Synaptic dysfunction -> KE637: impaired, Learning and memory
- KE1582: Impaired axonial transport -> KE1583: Sensory axonal peripheral neuropathy
- KE1583: Sensory axonal peripheral neuropathy -> KE618: Decreased, Neuronal network function in adult brain
- KE618: Decreased, Neuronal network function in adult brain is linked to [Neuroinflammation and glutamatergic signaling]
- KE618: Decreased, Neuronal network function in adult brain -> KE188: Neuroinflammation
- KE618: Decreased, Neuronal network function in adult brain -> KE2150: Neurological disorder
- KE618: Decreased, Neuronal network function in adult brain -> KE637: impaired, Learning and memory
- KE188: Neuroinflammation -> KE352: N/A, Neurodegeneration
- KE188: Neuroinflammation is linked to [Neuroinflammation]
- KE188: Neuroinflammation is linked to [Neuroinflammation and glutamatergic signaling]
- KE188: Neuroinflammation is linked to [Post-COVID neuroinflammation]
- KE188: Neuroinflammation -> KE890: Degeneration of dopaminergic neurons of the nigrostriatal pathway
- KE890: Degeneration of dopaminergic neurons of the nigrostriatal pathway is linked to [Involvement of δ-secretase in neurodegenerative diseases]
- KE890: Degeneration of dopaminergic neurons of the nigrostriatal pathway -> KE637: impaired, Learning and memory
- KE637: impaired, Learning and memory -> KE896: Parkinsonian motor deficits
- KE896: Parkinsonian motor deficits is linked to [Parkinson's disease pathway]
- KE896: Parkinsonian motor deficits -> KE350: Increase, Mortality
- KE2195: Increase, CNS Neural cell death is linked to [Apoptosis modulation and signaling]
- KE2195: Increase, CNS Neural cell death -> KE2196: Decrease, elavl3
- KE2195: Increase, CNS Neural cell death -> KE2197: Decrease, sox10
- KE2195: Increase, CNS Neural cell death -> KE2198: Decrease, mbp
- KE2196: Decrease, elavl3 -> KE352: N/A, Neurodegeneration
- KE2197: Decrease, sox10 -> KE352: N/A, Neurodegeneration
- KE2198: Decrease, mbp -> KE352: N/A, Neurodegeneration
- KE1348: Increase, seizure -> KE1363: Increased, epilepsy
- KE1363: Increased, epilepsy is linked to [GABA and glutamate signalling in epileptogenesis]
- KE1363: Increased, epilepsy -> KE350: Increase, Mortality
- KE10: Acetylcholine accumulation in synapses is linked to [Acetylcholine synthesis]
- KE10: Acetylcholine accumulation in synapses -> KE12: Acetylcholinesterase (AchE) Inhibition
- KE1012: Increased, Inhibitory postsynaptic potential is linked to [GABA and glutamate signalling in epileptogenesis]
- KE1012: Increased, Inhibitory postsynaptic potential -> KE1014: Induction, Somatic muscle paralysis
- KE1014: Induction, Somatic muscle paralysis is linked to [Striated muscle contraction pathway]
- KE1014: Induction, Somatic muscle paralysis -> KE1015: Increased, Neuronal synaptic inhibition
- KE1015: Increased, Neuronal synaptic inhibition is linked to [GABA and glutamate signalling in epileptogenesis]
- KE1015: Increased, Neuronal synaptic inhibition -> KE1016: Inhibition, Feeding
- KE1016: Inhibition, Feeding -> KE350: Increase, Mortality
- KE1349: Activated, presynaptic neuron 1 is linked to [Synaptic vesicle pathway]
- KE1349: Activated, presynaptic neuron 1 -> KE1177: Decreased, Ionotropic GABA receptor chloride channel conductance
- KE1349: Activated, presynaptic neuron 1 -> KE1018: Activation, Glutamate-gated chloride channels
- KE1177: Decreased, Ionotropic GABA receptor chloride channel conductance is linked to [GABA receptor signaling]
- KE1177: Decreased, Ionotropic GABA receptor chloride channel conductance is linked to [GABA and glutamate signalling in epileptogenesis]
- KE1018: Activation, Glutamate-gated chloride channels -> KE2195: Increase, CNS Neural cell death
- KE1018: Activation, Glutamate-gated chloride channels -> KE388: Overactivation, NMDARs
- KE2151: Disruption, neurotransmitter release is linked to [Synaptic vesicle pathway]
- KE2151: Disruption, neurotransmitter release -> KE637: impaired, Learning and memory
- KE191: Neuronal dysfunction -> KE2150: Neurological disorder
- KE2078: Loss of drebrin -> KE1944: Synaptic dysfunction

This is the pathway: Neuron defect induced early behavioral change
Organism: Homo sapiens. WikiPathways WP5714.
Classified as: neurological disorder pathway; encephalitis; CNS neuron (sensu Vertebrata); astrocyte

Molecular Adverse Outcome Pathway for AOP 471, "Neuron defect induced early behavioral change". Key Event nodes and the relationships between them are from AOP-Wiki RDF 97191db (2026-08-01); the green pathway nodes are the molecular pathways mapped to each Key Event and approved in the molAOP Builder (snapshot 2026-08-13).

Linked pathways: Involvement of δ-secretase in neurodegenerative diseases; GABA receptor signaling; Molecular pathway for oxidative stress; Synaptic vesicle pathway; Oxidative damage response; GABA and glutamate signalling in epileptogenesis; Oxidative stress response; Striated muscle contraction pathway; Parkinson's disease pathway; Biogenic amine synthesis; Apoptosis modulation and signaling; Post-COVID neuroinflammation; Neuroinflammation; Neuroinflammation and glutamatergic signaling; Acetylcholine synthesis
Notes on components:
- [Involvement of δ-secretase in neurodegenerative diseases]: molAOP Builder mapping: medium confidence, undefined connection; assessment relationship=unclear, basis=possible, specificity=includes, coverage=minor; approved 2026-08-13T12:21:56.355673
- [GABA receptor signaling]: molAOP Builder mapping: high confidence, causative connection; assessment relationship=causative, basis=known, specificity=specific, coverage=keysteps; approved 2026-08-11T12:21:59.543518
- [Molecular pathway for oxidative stress]: molAOP Builder mapping: high confidence, other connection; assessment relationship=None, basis=None, specificity=None, coverage=None; approved 2026-03-03T08:48:52.213466
- [Synaptic vesicle pathway]: molAOP Builder mapping: high confidence, other connection; assessment relationship=bidirectional, basis=known, specificity=includes, coverage=keysteps; approved 2026-08-10T07:48:02.388119
- [Oxidative damage response]: molAOP Builder mapping: high confidence, responsive connection; assessment relationship=responsive, basis=known, specificity=includes, coverage=minor; approved 2026-07-29T16:47:55.081287
- [GABA and glutamate signalling in epileptogenesis]: molAOP Builder mapping: high confidence, causative connection; assessment relationship=causative, basis=known, specificity=includes, coverage=keysteps; approved 2026-08-13T12:19:26.048390
- [Oxidative stress response]: molAOP Builder mapping: high confidence, responsive connection; assessment relationship=None, basis=None, specificity=None, coverage=None; approved 2026-03-03T11:59:04.831564
- [Striated muscle contraction pathway]: molAOP Builder mapping: medium confidence, undefined connection; assessment relationship=unclear, basis=possible, specificity=includes, coverage=minor; approved 2026-08-11T11:49:53.740842
- [Parkinson's disease pathway]: molAOP Builder mapping: medium confidence, undefined connection; assessment relationship=unclear, basis=known, specificity=includes, coverage=minor; approved 2026-08-10T11:45:32.068658
- [Biogenic amine synthesis]: molAOP Builder mapping: high confidence, causative connection; assessment relationship=causative, basis=known, specificity=includes, coverage=keysteps; approved 2026-07-29T17:32:12.662914
- [Involvement of δ-secretase in neurodegenerative diseases]: molAOP Builder mapping: medium confidence, other connection; assessment relationship=bidirectional, basis=known, specificity=includes, coverage=minor; approved 2026-08-11T12:42:38.002069
- [GABA and glutamate signalling in epileptogenesis]: molAOP Builder mapping: medium confidence, other connection; assessment relationship=bidirectional, basis=likely, specificity=loose, coverage=keysteps; approved 2026-08-13T12:20:05.691252
- [Apoptosis modulation and signaling]: molAOP Builder mapping: high confidence, responsive connection; assessment relationship=responsive, basis=known, specificity=includes, coverage=keysteps; approved 2026-08-11T11:57:39.221787
- [Post-COVID neuroinflammation]: molAOP Builder mapping: high confidence, responsive connection; assessment relationship=None, basis=None, specificity=None, coverage=None; approved 2026-02-11T11:29:39
- [Synaptic vesicle pathway]: molAOP Builder mapping: high confidence, causative connection; assessment relationship=causative, basis=known, specificity=specific, coverage=keysteps; approved 2026-08-10T11:11:13.817206
- [Neuroinflammation]: molAOP Builder mapping: high confidence, other connection; assessment relationship=None, basis=None, specificity=None, coverage=None; approved 2026-02-12T10:40:08
- [GABA and glutamate signalling in epileptogenesis]: molAOP Builder mapping: medium confidence, undefined connection; assessment relationship=unclear, basis=likely, specificity=loose, coverage=keysteps; approved 2026-08-13T12:20:13.657748
- [Neuroinflammation and glutamatergic signaling]: molAOP Builder mapping: medium confidence, other connection; assessment relationship=bidirectional, basis=likely, specificity=includes, coverage=keysteps; approved 2026-08-11T12:39:10.445157
- [Neuroinflammation and glutamatergic signaling]: molAOP Builder mapping: medium confidence, other connection; assessment relationship=bidirectional, basis=likely, specificity=includes, coverage=minor; approved 2026-08-11T11:44:36.620106
- [GABA and glutamate signalling in epileptogenesis]: molAOP Builder mapping: high confidence, other connection; assessment relationship=bidirectional, basis=known, specificity=includes, coverage=keysteps; approved 2026-08-10T10:42:07.273800
- [Acetylcholine synthesis]: molAOP Builder mapping: medium confidence, other connection; assessment relationship=None, basis=None, specificity=None, coverage=None; approved 2025-10-02T11:08:38
- [Neuroinflammation]: molAOP Builder mapping: medium confidence, responsive connection; assessment relationship=responsive, basis=known, specificity=includes, coverage=minor; approved 2026-08-10T08:05:34.673262
- [Synaptic vesicle pathway]: molAOP Builder mapping: high confidence, undefined connection; assessment relationship=unclear, basis=known, specificity=specific, coverage=keysteps; approved 2026-08-10T10:05:48.415608
- [GABA and glutamate signalling in epileptogenesis]: molAOP Builder mapping: high confidence, causative connection; assessment relationship=causative, basis=known, specificity=includes, coverage=keysteps; approved 2026-08-13T12:31:54.223415
References:
- Martens M et al. (2022) Providing Adverse Outcome Pathways from the AOP-Wiki in a Semantic Web Format to Increase Usability and Accessibility of the Content Appl In Vitro Toxicol. PMID 35388368
- Martens M et al. (2018) Introducing WikiPathways as a Data-Source to Support Adverse Outcome Pathways for Regulatory Risk Assessment of Chemicals and Nanomaterials Front Genet. PMID 30622555